Possible Mus musculus genes, matched automatically to the figure's text: Cm, Ace, Cd4

Caption: Schematic of the ACE-mediated cleavage of peptides for MHC Class I and II presentation. During MHC Class I (red arrows) antigen preparation, cytoplasmic proteins are processed into peptide fragments via the proteasome. These peptides can be further processed in the endoplasmic reticulum (ER) via ACE, which provides further alterations for increased specificity and selection by CD8+ T lymphocytes. The MHC Class II pathway (blue arrows) is for exogenous and endogenous protein digestion within endosomes and lysosomes. Newly synthesised MHC II associates with the invariant chain within the ER, before shuttling the complex to the endocytic pathway. The invariant chain is trimmed to CLIP which remains bound to MHC Class II. Once in the lysosome, CLIP binds HLA-DM to facilitate peptide binding to MHC Class II. The complex is then directed to the cell surface for antigen presentation to CD4+ T lymphocytes.
Paper: Exploring the Impact of ACE Inhibition in Immunity and Disease. Delia Oosthuizen, et al. J Renin Angiotensin Aldosterone Syst. 2022;2022:9028969. PMC9371878, F3
Pathway figure: Exploring the Impact of ACE Inhibition in Immunity and Disease
